Protein: Prlr (prolactin receptor)
Species: Rattus norvegicus
Database: PhosphoSitePlus regulatory sites
Protein type: Membrane protein, integral; Receptor, cytokine
UniProt: P05710

Modified sites with a known effect (1):
- Y599 phosphorylation: LQLGRLDyLDPTCFM | function: phosphorylation | process: transcription, altered | PMID 7537382; 9516478
